Organism: Mus musculus
Source: TRRUST v2
Content: regulatory links found by sentence-based text mining and checked by hand

Activated targets (1):
- Atoh1 (atonal bHLH transcription factor 1): PMID 22340499

Transcription factor: Eya1 (EYA transcriptional coactivator and phosphatase 1)
